A tailoring enzyme of natural product biosynthesis.

Organism: Pseudomonas chlororaphis
Cluster: pyrrolnitrin (MIBiG BGC0000924)
Cofactors: FAD

Reaction 1: halogenation. Site-specific chlorination of pyrrolic heterocycles.
  Nc1c(Cl)cccc1-c1cc[nH]c1 => Nc1c(Cl)cccc1-c1c[nH]cc1Cl (Chlorination of monodechloroaminopyrrolnitrin to form aminopyrrolnitrin.) [intermediate]
  reaction SMARTS: [#6:1]1(:[#6:10]:[#6:11]:[#6:9]:[#6:7](-[Cl:13]):[#6:8]:1-[#7:12])-[#6:2]1:[#6:4]:[#6:3]:[#7:5]:[#6:6]:1>>[#6:1]1(:[#6:10]:[#6:11]:[#6:9]:[#6:7](-[Cl:13]):[#6:8]:1-[#7:12])-[#6:2]1:[#6:4](-[Cl]):[#6:3]:[#7:5]:[#6:6]:1
  evidence: In vitro assay; doi:10.1038/s42004-023-01083-1

References: doi:10.1038/s42004-023-01083-1, doi:10.1002/1615-4169(200108)343:6/7%3C591::AID-ADSC591%3E3.0.CO;2-E

The enzyme is PrnC, Flavin-dependent halogenase (MITE MITE0000348; uniprot P95482, genpept AAB97506.1).